Biotin biosynthesis in Mycobacterium sp. (strain MCS)

Class: Cofactor biosynthesis

Member: 8-amino-7-oxononanoate synthase, gene Mmcs_3077, UniProt Q1B7F0, EC 2.3.1.47
  6-carboxyhexanoyl-[ACP] + L-alanine + H(+) = (8S)-8-amino-7-oxononanoate + holo-[ACP] + CO2 [RHEA:42288]
  Cofactors: pyridoxal 5'-phosphate

Sub-pathway: biotin from 7,8-diaminononanoate
Step 1 of 2: ATP-dependent dethiobiotin synthetase BioD, gene bioD (Mmcs_3076), UniProt Q1B7F1, EC 6.3.3.3
  (7R,8S)-7,8-diammoniononanoate + CO2 + ATP = (4R,5S)-dethiobiotin + ADP + phosphate + 3 H(+) [RHEA:15805]
  Cofactors: Mg(2+)
  Location: Cytoplasm
  Function: Catalyzes a mechanistically unusual reaction, the ATP-dependent insertion of CO2 between the N7 and N8 nitrogen atoms of 7,8-diaminopelargonic acid (DAPA, also called 7,8-diammoniononanoate) to form a ureido ring.
  Evidence for the pathway: by sequence model
Step 2 of 2: Biotin synthase, gene bioB (Mmcs_3073), UniProt Q1B7F4, EC 2.8.1.6
  (4R,5S)-dethiobiotin + (sulfur carrier)-SH + 2 reduced [2Fe-2S]-[ferredoxin] + 2 S-adenosyl-L-methionine = (sulfur carrier)-H + biotin + 2 5'-deoxyadenosine + 2 L-methionine + 2 oxidized [2Fe-2S]-[ferredoxin] [RHEA:22060]
  Cofactors: [4Fe-4S] cluster, [2Fe-2S] cluster
  Function: Catalyzes the conversion of dethiobiotin (DTB) to biotin by the insertion of a sulfur atom into dethiobiotin via a radical-based mechanism.
  Evidence for the pathway: by sequence model
